SynGO synapse annotation of Kif5c
GO-CAM causal activity model. Organism: Rattus norvegicus.
Rationale: "immunofluorescence and confocal microscopy with antibodies to the GABAAR g2 subunit and antibodies specific to KIF5B (Figure 2A) or KIF5C (Figure 2B) show that a proportion of KIF5 staining colocalized with GABAAR clusters in the neuronal somata and dendrites of cultured hippocampal and cortical neurons (see also Figure S2 for whole images of hippocampal neurons and for labeling of cortical neurons)." Electron microscopy revealed KIF5C-positive deposits consistently found in the vicinity of postsynaptic membranes and decorating the postsynaptic side of symmetrical type 2 contacts (Figure 2C-2H), defined as inhibitory synapses by double detection of GAD and KIF5 (Figure 2G,H).. Experimental description: M&M: Adult Sprague-Dawley rats KIF5 immunogold was only performed for KIF5C; "Gold particles were intensified with HQ silver kit (Nanoprobe) and subsequently gold-toned (Gardiol et al., 1999). Immunoperoxidase methods (Colin et al., 1998) were used for the detection of GAD and KIF5C" antibody (supplemental data); rabbit anti-KIF5C (Abcam) (WB 1:500, IF 1:100)

Annotated activities:
1. activity of Kif5c [cell-based assay, confocal microscopy, electron microscopy, immunodetection assay: PMID 20152113]
   occurs in: postsynaptic cytosol (part of GABA-ergic synapse (part of hippocampal formation)) [PMID 20152113]

2. activity of Kif5c [cell-based assay, confocal microscopy, electron microscopy, immunodetection assay: PMID 20152113]
   occurs in: postsynaptic cytosol (part of GABA-ergic synapse (part of spinal cord)) [PMID 20152113]

Gene products: Kif5c